# NR5A2 (nuclear receptor subfamily 5 group A member 2)

Organism: Homo sapiens
Source: PhosphoSitePlus regulatory sites

Modified sites with a known effect (1):
- S510 phosphorylation: LPEIRAIsMQAEEYL | domain Hormone_recep | function: activity, induced; intracellular localization | process: transcription, induced | PMID 16109788; 37285077

Protein type: DNA-binding; Nuclear receptor; Transcription factor
UniProt: O00482
